L-proline biosynthesis in Saccharomyces cerevisiae (strain ATCC 204508 / S288c) (Baker's yeast)

Class: Amino-acid biosynthesis

Sub-pathway: L-glutamate 5-semialdehyde from L-glutamate
Step 1 of 2: Glutamate 5-kinase, gene PRO1 (YDR300C), UniProt P32264, EC 2.7.2.11
  L-glutamate + ATP = L-glutamyl 5-phosphate + ADP [RHEA:14877]
  Location: Cytoplasm
  Function: Catalyzes the transfer of a phosphate group to glutamate to form glutamate 5-phosphate which rapidly cyclizes to 5-oxoproline.
Step 2 of 2: Gamma-glutamyl phosphate reductase, gene PRO2 (YOR323C), UniProt P54885, EC 1.2.1.41
  L-glutamate 5-semialdehyde + phosphate + NADP(+) = L-glutamyl 5-phosphate + NADPH + H(+) [RHEA:19541]
  Function: Catalyzes the NADPH dependent reduction of L-gamma-glutamyl 5-phosphate into L-glutamate 5-semialdehyde and phosphate. The product spontaneously undergoes cyclization to form 1-pyrroline-5-carboxylate.

Sub-pathway: L-glutamate 5-semialdehyde from L-ornithine
Step 1 of 1: Ornithine aminotransferase, gene CAR2 (YLR438W), UniProt P07991, EC 2.6.1.13
  a 2-oxocarboxylate + L-ornithine => L-glutamate 5-semialdehyde + an L-alpha-amino acid [RHEA:13877] PMID:3036506
  Cofactors: pyridoxal 5'-phosphate
  Regulation: By arginine and urea.
  Location: Cytoplasm
  Evidence for the pathway: curator inference (PMID:3036506)

Sub-pathway: L-proline from L-glutamate 5-semialdehyde
Step 1 of 1: Pyrroline-5-carboxylate reductase, gene PRO3 (YER023W), UniProt P32263, EC 1.5.1.2
  (S)-1-pyrroline-5-carboxylate + NADPH + 2 H(+) => L-proline + NADP(+) [RHEA:14109] PMID:1592829
  (S)-1-pyrroline-5-carboxylate + NADH + 2 H(+) => L-proline + NAD(+) [RHEA:14105] PMID:1592829
  Function: Catalyzes the reduction of 1-pyrroline-5-carboxylate (PCA) to L-proline, the final step in proline biosynthesis.
  Evidence for the pathway: curator inference (PMID:1508147)
